Reaction: H(+) (MNXM1) + NADPH (MNXM738702) + cyclohexanone (MNXM835) = cyclohexanol (MNXM3002) + NADP(+) (MNXM5)
Mass and charge balanced.
Compounds:
- H(+) (MNXM1; mnx:PROTON), H, charge 1, SMILES [H+]
- NADPH (MNXM738702; chebi:57783), C21H26N7O17P3, charge -4, SMILES NC(=O)C1=CN([C@@H]2O[C@H](COP(=O)([O-])OP(=O)([O-])OC[C@H]3O[C@@H](N4C=NC5=C4N=CN=C5N)[C@H](OP(=O)([O-])[O-])[C@@H]3O)[C@@H](O)[C@H]2O)C=CC1
- cyclohexanone (MNXM835; chebi:17854), C6H10O, charge 0, SMILES O=C1CCCCC1
- cyclohexanol (MNXM3002; chebi:18099), C6H12O, charge 0, SMILES OC1CCCCC1
- NADP(+) (MNXM5; chebi:58349), C21H25N7O17P3, charge -3, SMILES NC(=O)C1=CC=C[N+]([C@@H]2O[C@H](COP(=O)([O-])OP(=O)([O-])OC[C@H]3O[C@@H](N4C=NC5=C4N=CN=C5N)[C@H](OP(=O)([O-])[O-])[C@@H]3O)[C@@H](O)[C@H]2O)=C1

The same reaction in each source database:
- SABIO-RK: H+ + NADPH + Cyclohexanone = NADP+ + Cyclohexanol

Names: carbonyl reductase (NADPH); prostaglandin-F synthase; alcohol dehydrogenase (NADP(+))
EC numbers: 1.1.1.184 (carbonyl reductase (NADPH)); 1.1.1.188 (prostaglandin-F synthase); 1.1.1.2 (alcohol dehydrogenase (NADP(+)))
Source identifiers: SABIO-RK 7937
MetaNetX MNXR133561
